Glimpse of Programmed Cell Death Among Bacteria, Animals, and Plants
A Glimpse of Programmed Cell Death Among Bacteria, Animals, and Plants. Jun Zhuang, et al. Front Cell Dev Biol. 2021;9:790117. PMC8866957, F2

Commonality of various PCDs among bacteria, animals, and plants. (A) Necroptosis is mediated by RIPK3-phosphorylated MLKL. The oligomerization of the 4-helice bundle in the N-terminal region of MLKL should form a cation channel in the plasma membrane and lead to disruption of membrane integrity. Inflammatory caspases were activated by canonical and/or non-canonical inflammosomes. The active inflammatory caspases can cleave gasdermins. The resulting N-gasdermins insert the plasma membrane and form a membrane pore with 18–21 nm in inner diameter. The gasdermin pore prefers the release of IL-1β and IL-18. Apoptosis is a non-lytic cell death. In the instinct pathway, the initiator caspase-9 is activated by the apoptosome consisting of apaf-1, Cyt c, and caspase-9; caspase-8 is activated by the death-inducing signaling complex (DISC) for extrinsic apoptosis. Caspase-8 is the molecular switch for apoptosis, for necroptosis, and pyroptosis. Ferroptosis is required for iron and is mediated by LOXs and ROS and POR and Cyt b. The lipid peroxides and lipid radicals are capable of being sequestered by GPX4 and FSP1, respectively. Upon infection, PANoptosis co-featured by pyroptosis, apoptosis, and necroptosis is present as well. (B) The bacterial gasdermins are conserved and commit cell death via pore-forming as well. cGAMP as the elicitor activates the phospholipase, which perturb membrane integrity and result in cell death. gRAMP, the giant repeat–associated mysterious protein from CRISPR-Cas type III effectors; TPR-CHAT, caspase HetF associated with the tetratricopeptide repeat. proteases (C) Resistance (R) protein-mediated HR and ferroptosis-like in the plant cell. The R protein ZAR1 (CC-NBS-LRR) with RKS1 and PBL2 UMP ligands form the pentameric complex. The funnel-like channel (∼0.5 nm in narrowest diameter) is a non-selective, Ca2+ influx, cation channel. Likewise, helper NLRs required for TLR (TIR-NB-LRR)-mediated HR constitute a Ca2+ influx, cation channel. But the definitive 3D models of helper NLRs remain elusive; other CNL resistosomes may be cation channels, but their 3D structures are not be determined. And, ferroptosis-like cell death was also observed in plant cells. (D) In total, GSDM and MLKL domains directly target the plasma membrane; the Bcl-2 family is responsible for mitochondrial membrane damages; and TIR-like sense and monitor energy deficit to produce a second messenger for downstream signaling.

Automatic matches of the figure's words to Homo sapiens gene names (unchecked): PURA, RIPK3, GPX4, MT-CYB, POR, CAPS, ZAR1, NRG1, RNLS, BID, BAX
Automatic matches of the figure's words to Mus musculus gene names (unchecked): Pura, Ripk3, Gpx4, mt-Cytb, Por, Casp1, H20, Zar1, Nrg1, Rnls, Bid, Bax
